A drug

Properties
- Formula: C6462H9996N1728O2028S54
- Exact mass: 145979.7096
- Mol weight: 146070.49
- Type: Monoclonal antibody

Efficacy
- Antibacterial

Targets
- staphylococcal lipoteichoic acid (LTA)

The drug described above: Pagibaximab (INN/USAN)
KEGG drug D08960

Comment
- Prevention of staphylococcal sepsis in premature neonates

Cross-references
- CAS: 595566-61-3
- PubChem: 96025643
